Chlorophyll biosynthesis (light-independent) in Ephedra altissima (High-climbing jointfir)

Class: Porphyrin-containing compound metabolism

Member: Light-independent protochlorophyllide reductase subunit B, gene chlB, UniProt P37846, EC 1.3.7.7
  chlorophyllide a + oxidized 2[4Fe-4S]-[ferredoxin] + 2 ADP + 2 phosphate = protochlorophyllide a + reduced 2[4Fe-4S]-[ferredoxin] + 2 ATP + 2 H2O [RHEA:28202]
  Cofactors: [4Fe-4S] cluster
  Location: Plastid, chloroplast
  Function: Component of the dark-operative protochlorophyllide reductase (DPOR) that uses Mg-ATP and reduced ferredoxin to reduce ring D of protochlorophyllide (Pchlide) to form chlorophyllide a (Chlide). This reaction is light-independent. The NB-protein (ChlN-ChlB) is the catalytic component of the complex.
  Evidence for the pathway: by sequence model
